One subsystem of iECW_1372, a genome-scale metabolic model of Escherichia coli W: 5 reactions and 6 genes.

- O-Acetyl-L-serine + Thiosulfate -> Acetate + S-Sulfo-L-cysteine in the cytosol. O-acetyl-L-serine sulfhydrylase (EC 2.5.1.47), encoded by fliI. Rhea 30891, 30893; KEGG R03132; MetaNetX MNXR95415.
- 2 Reduced glutathione + Hydrogen peroxide -> Oxidized glutathione + 2 H2O in the cytosol. Glutathione peridoxase (EC 1.11.1.9), encoded by btuE. Rhea 16833, 16836; KEGG R00274; MetaNetX MNXR100446.
- Agmatine [periplasm] + Putrescine [cytosol] <-> Agmatine [cytosol] + Putrescine [periplasm]. Agmatine/putrescine antiporter (periplasm), encoded by yfdV. MetaNetX MNXR95553.
- 2-Hydroxyhepta-2-4-dienedioate <-> 2-Oxohept-3-ene-1,7-dioate in the cytosol. 2-hydroxyhepta-2,4-diene-1,7-dioate isomerase, encoded by gatZ. MetaNetX MNXR143163.
- 2 GTP -> Cyclic diguanosine monophosphate + 2 Diphosphate in the cytosol. Diguanylate cyclase, encoded by ddlB or ftsQ. MetaNetX MNXR97353.

Subsystem: Exchange